A KEGG ortholog group

[Pathways]
- NOD-like receptor signaling pathway (map04621)
- Plant-pathogen interaction (map04626)

The ortholog described above: suppressor of G2 allele of SKP1
KEGG ortholog K12795
Symbol: SUGT1, SGT1

[Genes in model organisms]
- Homo sapiens (human): SUGT1
- Mus musculus (house mouse): Sugt1
- Drosophila melanogaster (fruit fly): Sgt1
- Caenorhabditis elegans (nematode): D1054.3
- Saccharomyces cerevisiae (budding yeast): SGT1
- Arabidopsis thaliana (thale cress): SGT1B, SGT1A
- Rattus norvegicus (rat): Sugt1
- Danio rerio (zebrafish): sugt1
- Schizosaccharomyces pombe (fission yeast): git7
- Oryza sativa japonica (Japanese rice): OsJ_02663

[References]
- da Silva Correia J et al. SGT1 is essential for Nod1 activation. Proc Natl Acad Sci U S A 104:6764-9 (2007) doi:10.1073/pnas.0610926104
- Kitagawa K et al. SGT1 encodes an essential component of the yeast kinetochore assembly pathway and a novel subunit of the SCF ubiquitin ligase complex. Mol Cell 4:21-33 (1999) doi:10.1016/S1097-2765(00)80184-7
